C5a-C5a:N1b+*-*+S2a:C1b+O5a-C1b+O5a
KEGG reaction class RC02867 (atom-type changes at the reaction centre, the different atoms and the matched atoms)

Substrate-product pairs:
Phenylacetyl-CoA / Phenylacetylglutamine
Phenylacetyl-CoA / Phenylacetylglycine
Choloyl-CoA / Glycocholate
4-Hydroxyphenylacetyl-CoA / 4-Hydroxyphenylacetylglutamic acid
4-Hydroxyphenylacetyl-CoA / p-Hydroxyphenylacetylglycine
Octanoyl-[acp] / [Protein]-N6-(octanoyl)-L-lysine
Protein N6-(lipoyl)lysine / Lipoyl-[acp]

Reactions:
Phenylacetyl-CoA + L-Glutamine <=> CoA + Phenylacetylglutamine (R02576)
Choloyl-CoA + Glycine <=> CoA + Glycocholate (R03718)
L-Glutamate + 4-Hydroxyphenylacetyl-CoA <=> CoA + 4-Hydroxyphenylacetylglutamic acid (R04776)
4-Hydroxyphenylacetyl-CoA + Glycine <=> p-Hydroxyphenylacetylglycine + CoA (R04777)
Phenylacetyl-CoA + Glycine <=> Phenylacetylglycine + CoA (R05841)
Octanoyl-[acp] + [Lipoyl-carrier protein]-L-lysine <=> [Protein]-N6-(octanoyl)-L-lysine + Acyl-carrier protein (R07766)
Lipoyl-[acp] + [Lipoyl-carrier protein]-L-lysine <=> Protein N6-(lipoyl)lysine + Acyl-carrier protein (R07769)

Pathways:
Primary bile acid biosynthesis (rn00120)
Tyrosine metabolism (rn00350)
Phenylalanine metabolism (rn00360)
Metabolic pathways (rn01100)

Orthologs:
bile acid-CoA:amino acid N-acyltransferase [EC:2.3.1.65 3.1.2.27 3.1.2.2] (K00659)
lipoyl(octanoyl) transferase [EC:2.3.1.181] (K03801)
glycine N-phenylacetyltransferase [EC:2.3.1.192] (K15517)
